cyanoginosin LR
organism not stated, Comparative Toxicogenomics Database, MeSH C057862

Interactions in context:
- cyanoginosin LR results in decreased activity of [PPP3CA protein binds to PPP3R1 protein] (PMID 19880376)
